A KEGG ortholog group

## Reactions catalysed
  S-Adenosyl-L-methionine + m7G(5')pppRm-mRNA <=> S-Adenosyl-L-homocysteine + 5'-(N7-Methyl 5'-triphosphoguanosine)-(2'-O-methyl-purine-ribonucleotide)-(2'-O-methyl-ribonucleotide)-[mRNA] (R10812)

## Functional classification
  KEGG Orthology (KO) > Brite Hierarchies > Protein families: genetic information processing > Messenger RNA biogenesis
  Enzymes > 2. Transferases > 2.1  Transferring one-carbon groups > 2.1.1  Methyltransferases > 2.1.1.296  methyltransferase cap2
  Messenger RNA biogenesis > Eukaryotic type > mRNA processing factors > 5' end processing > Capping factors

Name of this ortholog: cap2 methyltransferase
KEGG ortholog K18776
Symbol: MTR2, MT48
EC: 2.1.1.296

## References
  Arhin GK et al. 2'-O-methylation of position 2 of the trypanosome spliced leader cap 4 is mediated by a 48 kDa protein related to vaccinia virus VP39. Mol Biochem Parasitol 147:137-9 (2006) doi:10.1016/j.molbiopara.2006.01.011
